Organism: Homo sapiens

Function
Fibrinogen has a double function:yielding monomers that polymerize into fibrin and acting as a cofactor in platelet aggregation

Enzyme or complex: Fibrinogen gamma chain (FGG, UniProt P02679)